Reaction: 1,2-dihydroxy-5-(methylsulfanyl)pent-1-en-3-one + O2 = 2 H(+) + formate + CO + 3-(methylsulfanyl)propanoate
Mass and charge balanced.

The same reaction in each source database:
- KEGG: 1,2-Dihydroxy-5-(methylthio)pent-1-en-3-one + Oxygen <=> 3-(Methylthio)propanoate + Formate + CO
- MetaCyc: 1,2-dihydroxy-5-(methylsulfanyl)pent-1-en-3-one + dioxygen => H+ + 3-(methylsulfanyl)propanoate + formate + carbon monoxide
- Rhea: 1,2-dihydroxy-5-(methylsulfanyl)pent-1-en-3-one + O2 = 3-(methylsulfanyl)propanoate + CO + formate + 2 H(+)
- VMH: O2 + 1,2-Dihydroxy-5-(Methylthio)Pent-1-En-3-One => 2 h + Formate + carbon monoxide + 3-Methylthiopropionic acid

Names: 1,2-dihydroxy-5-(methylthio)pent-1-en-3-one:oxygen oxidoreductase (formate- and CO-forming); acireductone dioxygenase (Ni(2+)-requiring)
EC numbers: 1.13.11.53 (acireductone dioxygenase (Ni(2+)-requiring))
Source identifiers: KEGG R07363, MetaCyc R146-RXN, Rhea 14161, VMH HMR_5388
MetaNetX MNXR152744
